GPR85 (G protein-coupled receptor 85)
Signalling relations curated in SPIKE. Organism: Homo sapiens.

Member of: Rhodopsin-alpha (family)